Ginsenoside F1
KEGG compound C20780

## Properties
Formula: C36H62O9
Exact mass: 638.4394
Mol weight: 638.87

## Reactions
UDP-glucose + Ginsenoside F1 <=> UDP + Ginsenoside Rg1 (R12387, EC 2.4.1.366, 2.4.1.367)
UDP-glucose + Protopanaxatriol <=> UDP + Ginsenoside F1 (R12995, EC 2.4.1.366)

## Pathways
Biosynthesis of various plant secondary metabolites (map00999)
Biosynthesis of secondary metabolites (map01110)

## Classification
Lipids > PR  Prenol lipids > PR01 Isoprenoids > PR0106 C30 isoprenoids (triterpenes) > PR010608 Dammarane triterpenoids
Dietary phytochemicals [br08012.html] > Other phytochemicals

## Cross-references
PubChem: 254741247
